Moxisylyte (INN)
KEGG drug D08239
Also called: Carlytene (TN)

Properties
  Formula: C16H25NO3
  Exact mass: 279.1834
  Mol weight: 279.37

Efficacy
  Vasodilator (peripheral), alpha1-Adrenergic receptor antagonist

Targets
  ADRA1

Pathways of the targets
  Neuroactive ligand-receptor interaction (hsa04080)
  Vascular smooth muscle contraction (hsa04270)

Class
  Cardiovascular agent
  DG01466  Adrenergic receptor antagonist
  DG01465  alpha-Adrenergic receptor antagonist
  DG01457  alpha1-Adrenergic receptor antagonist

Classification
  Anatomical Therapeutic Chemical (ATC) classification > C CARDIOVASCULAR SYSTEM > C04 PERIPHERAL VASODILATORS > C04A PERIPHERAL VASODILATORS > C04AX Other peripheral vasodilators > C04AX10 Moxisylyte
  Anatomical Therapeutic Chemical (ATC) classification > G GENITO URINARY SYSTEM AND SEX HORMONES > G04 UROLOGICALS > G04B UROLOGICALS > G04BE Drugs used in erectile dysfunction > G04BE06 Moxisylyte
  Drug groups > Cardiovascular agent > DG01466  Adrenergic receptor antagonist > DG01465  alpha-Adrenergic receptor antagonist > DG01457  alpha1-Adrenergic receptor antagonist > DG00287  Moxisylyte
  Target-based classification of drugs > G Protein-coupled receptors > Rhodopsin family > Adrenaline > ADRA1

Comment
  ATC code: C04AX10 G04BE06
  Chemical structure group: DG00287

Cross-references
  CAS: 54-32-0
  PubChem: 96024927
  LigandBox: D08239
  J-GLOBAL: J4.154H
